OptFlux repository model iBT721: genome-scale metabolic model of Lactiplantibacillus plantarum WCFS1

The model has 781 reactions, 775 metabolites and 728 genes. Metabolites by compartment: cytosol 549, extra_organism 226.

Subsystems (reactions, genes):
- Reactions with no subsystem: 404, 505
- Exchange and demand reactions: 113, 0
- Transport: 99, 93
- Amino Acid Metabolism: 45, 17
- Nucleotide Salvage Pathways: 24, 7
- Transport  Extracellular: 14, 29
- Cofactor and Prosthetic Group Biosynthesis: 12, 13
- Alternate Carbon Metabolism: 10, 21
- Vitamins  Cofactor Biosynthesis: 8, 5
- Carbohydrate Metabolism: 6, 6
- Central Metabolism: 5, 1
- Cell Envelope Biosynthesis: 5, 5
- Arginine and Proline Metabolism: 4, 4
- Nucleotide Metabolism: 4, 1
- Sterol Biosynthesis: 4, 4
- Lipid  Cell Wall Metabolism: 2, 4
- Methionine Metabolism: 2, 3
- Alanine and aspartate metabolism: 2, 2
- Cysteine Metabolism: 2, 2
- Tyrosine  Tryptophan  and Phenylalanine Metabolism: 2, 6
- Other: 2, 4
- Valine  leucine  and isoleucine metabolism: 2, 1
- Cplx Carb: 2, 1
- Putative: 1, 1
- Citrate Cycle  TCA: 1, 6
- Glutamate metabolism: 1, 1
- Glyoxylate Metabolism: 1, 1
- Pyruvate metabolism: 1, 1
- GlycolysisGluconeogenesis: 1, 1
- Glycine and Serine Metabolism: 1, 1
- Pentose Phosphate Cycle: 1, 2

Biomass reaction protein synthesis LPL belonging to biomass version 60: 0.125 L Alanyl tRNA Ala + 0.04 L Arginyl tRNA Arg + 0.06 L Asparaginyl tRNA Asn + 0.06 L Aspartyl tRNA Asp + 0.306 ATP + 0.011 L Cysteinyl tRNA Cys + 0.083 L Glutaminyl tRNA Gln + 0.023 L Glutamyl tRNA Glu + 0.084 Glycyl tRNA Gly + 2 GTP + 2.306 H2O + 0.017 L Histidyl tRNA His + 0.043 L Isoleucyl tRNA Ile + 0.078 L Leucyl tRNA Leu + 0.066 L Lysine tRNA Lys + 0.022 L Methionyl tRNA Met + 0.034 L Phenylalanyl tRNA Phe + 0.04 L Prolyl tRNA Pro + 0.056 L Seryl tRNA Ser + 0.064 L Threonyl tRNA Thr + 0.006 L Tryptophanyl tRNA Trp + 0.028 L Tyrosyl tRNA Tyr + 0.06 L Valyl tRNA Val => 0.001 L plantarum specific protein composition for biomass version 60 + 0.306 ADP + 2 GDP + 2.306 H + 2.306 Phosphate + 0.125 tRNA Ala + 0.04 tRNA Arg + 0.06 tRNA Asn + 0.06 tRNA Asp + 0.011 tRNA Cys + 0.106 tRNA Glu + 0.084 tRNA Gly + 0.017 tRNA His + 0.043 tRNA Ile + 0.078 tRNA Leu + 0.066 tRNA Lys + 0.022 tRNA Met + 0.034 tRNA Phe + 0.04 tRNA Pro + 0.056 tRNA Ser + 0.064 tRNA Thr + 0.006 tRNA Trp + 0.028 tRNA Tyr + 0.06 tRNA Val

Biomass reaction biomass equation LPL specific: 0.1294 capsular polysaccharide linkage unit LPL specific + 0.000617 DNA LPL specific + 0.00013 lipoteichoic acid n25 LPL specific + 1e-05 moldybdopterin guanine dinucleotide + 0.1462 peptidoglycan with D lac as C terminal residue to form pentadepsipeptide + 0.00243 L plantarum specific protein composition for biomass version 60 + 0.002784 RNA LPL specific + 0.01378 ribitol teichoic acid n25 with glucose substitutions + 27.2 ATP + 1e-05 Biotin + 1.8e-05 Cardiolipin LPL specific + 0.0002 Coenzyme A + 27.2 H2O + 0.000164 1 lysyl phosphatidyl glycerol LPL specific + 0.002 Nicotinamide adenine dinucleotide + 0.000625 Phospatidylglycerol LPL specific + 1e-06 Pyridoxal 5 phosphate + 1e-05 5 6 7 8 Tetrahydrofolate + 1e-05 Thiamine diphosphate + 0.0002 Undecaprenyl diphosphate => 27.2 ADP + 27.2 H + 27.2 Phosphate